Pathway: L-homocysteine biosynthesis
Organism: Bos taurus (Bovine)

Class: Amino-acid biosynthesis

Sub-pathway: L-homocysteine from S-adenosyl-L-homocysteine
Step 1 of 1: Adenosylhomocysteinase, gene AHCY, UniProt Q3MHL4, EC 3.13.2.1
  S-adenosyl-L-homocysteine + H2O => L-homocysteine + adenosine [RHEA:21708]
  Cofactors: NAD(+)
  Location: Cytoplasm. Melanosome. Nucleus. Endoplasmic reticulum
